Organism: Phocaeicola vulgatus (strain ATCC 8482 / DSM 1447 / JCM 5826 / CCUG 4940 / NBRC 14291 / NCTC 11154) (Bacteroides vulgatus)

Member: Lyso-glycine lipid O-acyltransferase, gene glsA (BVU_1406), UniProt A6L080, EC 2.3.1.-
  a lyso-glycine lipid + a fatty acyl-[ACP] => a glycine lipid + holo-[ACP] [RHEA:80951] PMID:30367006
  N-[(3R)-3-hydroxyhexadecanoyl]-glycine + hexadecanoyl-[ACP] => N-[(3R)-3-(hexadecanoyloxy)hexadecanoyl]-glycine + holo-[ACP] [RHEA:80959] PMID:30367006
  Function: Is involved in the production of glycine lipids (GL), which are phosphorus-free membrane lipids. Catalyzes the second step of GL biosynthesis, i.e. the O-acylation of the hydroxyl group of lyso-glycine lipids, resulting in the production of the mature diacylated glycine lipids.
  Evidence for the pathway: experimental (PMID:30367006)
Member: Glycine N(alpha)-acyltransferase, gene glsB (BVU_1407), UniProt A6L081, EC 2.3.2.-
  a (3R)-hydroxyacyl-[ACP] + glycine => a lyso-glycine lipid + holo-[ACP] + H(+) [RHEA:80947] PMID:29038461, PMID:30367006
  (3R)-hydroxyhexadecanoyl-[ACP] + glycine => N-[(3R)-3-hydroxyhexadecanoyl]-glycine + holo-[ACP] + H(+) [RHEA:80955] PMID:29038461, PMID:30367006
  Function: Is involved in the production of glycine lipids (GL), which are phosphorus-free membrane lipids. Catalyzes the first step of GL biosynthesis, i.e. the N-acylation of glycine via addition of a 3-hydroxy fatty acyl group, to form a range of monoacylated glycine (also named lyso-glycine lipids or lyso-GL). As an example, catalyzes the production of commendamide, an N-acylated (3-OH C16:0) derivative of glycine with hemolytic activity and the ability to solubilize cholesterol micelles; this compound can also activate NF-kB through the G protein-coupled receptor GPCR G2A/132.
  Evidence for the pathway: experimental (PMID:29038461, PMID:30367006)

Pathway: Lipid metabolism in Phocaeicola vulgatus (strain ATCC 8482 / DSM 1447 / JCM 5826 / CCUG 4940 / NBRC 14291 / NCTC 11154) (Bacteroides vulgatus).
